EC 5.6.2.2: DNA topoisomerase (ATP-hydrolysing) (BRENDA) (part 3 of 13)

Krishnan, P.; Bastow, K.F. Novel mechanisms of DNA topoisomerase II inhibition by pyranonaphthoquinone derivatives-eleutherin, alpha lapachone, and beta lapachone (2000), Biochem. Pharmacol., 60, 1367-1379.
Organisms: Homo sapiens
Substrates and products: supercoiled pBR322 + ATP -> ? (relaxation)
Inhibitors (-): alpha-lapachone (inhibits initial non-covalent binding of topoisomerase II to DNA and, in addition, induces religation of DNA breaks, irreversible); beta-lapachone (inhibits by inducing religation and dissociation of the enzyme from DNA in presence of ATP, irreversible); eleutherin (inhibits by inducing religation and dissociation of the enzyme from DNA in presence of ATP)

Lothstein, L.; Suttle, D.P.; Roaten, J.F.; Koseki, Y.; Israel, M.; Sweatman, T.W. Catalytic inhibition of DNA topoisomerase II by N-benzyladriamycin (AD 288) (2000), Biochem. Pharmacol., 60, 1621-1628.
Organisms: Homo sapiens
Substrates and products: catenated kDNA + ATP + H2O -> unlinked monomer kDNA + ADP + phosphate
Inhibitors (-): N-benzyladriamycin (inhibits by preventing the initial non-covalent binding of topoisomerase II to DNA)

Peebles, K.A.; Baker, R.K.; Kurz, E.U.; Schneider, B.J.; Kroll, D.J. Catalytic inhibition of human DNA topoisomerase IIalpha by hypericin, a naphthodianthrone from St. John's wort (Hypericum perforatum) (2001), Biochem. Pharmacol., 62, 1059-1070.
Organisms: Homo sapiens
Inhibitors (-): hypericin (inhibits DNA relaxation activity, potent antagonist of cleavage complex stabilization by chemotherapeutics etoposide and amsacrine)

Meng, L.H.; Zhang, J.S.; Ding, J. Salvicine, a novel DNA topoisomerase II inhibitor, exerting its effects by trapping enzyme-DNA cleavage complexes (2001), Biochem. Pharmacol., 62, 733-741.
Organisms: Rattus norvegicus
Substrates and products: kDNA + ATP + H2O -> ? (decatenation); supercoiled pBR322 DNA + ATP -> ? (relaxation)
Inhibitors (-): salvicine (0.001 mM inhibits 40%, 0.005 mM inhibits 90%, IC50: 0.003 mM, inhibits by trapping enzyme-DNA cleavage complexes, which in turn produces anticancer effects)
IC50: 0.003 mM for salvicine (0.001 mM inhibits 40%, 0.005 mM inhibits 90%, IC50: 0.003 mM, inhibits by trapping enzyme-DNA cleavage complexes, which in turn produces anticancer effects)

Park, H.J.; Lee, H.J.; Lee, E.J.; Hwang, H.J.; Shin, S.H.; Suh, M.E.; Kim, C.; Kim, H.J.; Seo, E.K.; Lee, S.K. Cytotoxicity and DNA topoisomerase inhibitory activity of benz[f]indole-4,9-dione analogs (2003), Biosci. Biotechnol. Biochem., 67, 1944-1949.
Organisms: Homo sapiens
Substrates and products: negatively supercoiled pHOTI plasmid DNA + ATP + H2O -> ?
Inhibitors (-): 1-ethoxycarbonyl-naphthoquinone-[2,3-d]indolizidine-6,11-dione (0.1 mg/ml, 32.1% inhibition of relaxation); 2-Amino-1-(1-benzyl-piperidin-4-yl)-4,9-dioxo-3a,4,9,9a-tetrahydro-1H-benzo[f]indole-3-carboxylic acid ethyl ester (0.1 mg/ml, 17.0% inhibition of relaxation); 2-Amino-1-(2-bromo-ethyl)-4,9-dioxo-3a,4,9,9a-tetrahydro-1H-benzo[f]indole-3-carboxylic acid ethyl ester (0.1 mg/ml, 43.4% inhibition of relaxation); 2-Amino-1-(2-hydroxy-ethyl)-4,9-dioxo-3a,4,9,9a-tetrahydro-1H-benzo[f]indole-3-carboxylic acid ethyl ester (0.1 mg/ml, 7.8% inhibition of relaxation); 2-Amino-1-(4-amino-phenyl)-4,9-dioxo-3a,4,9,9a-tetrahydro-1H-benzo[f]indole-3-carboxylic acid ethyl ester (0.1 mg/ml, 7.8% inhibition of relaxation); 2-Amino-1-(4-fluoro-phenyl)-4,9-dioxo-3a,4,9,9a-tetrahydro-1H-benzo[f]indole-3-carboxylic acid ethyl ester (0.1 mg/ml, 28.3% inhibition of relaxation); 2-Amino-1-benzyl-4,9-dioxo-3a,4,9,9a-tetrahydro-1H-benzo[f]indole-3-carboxylic acid ethyl ester (0.1 mg/ml, 9.4% inhibition of relaxation); 2-Amino-1-cyclohexyl-4,9-dioxo-3a,4,9,9a-tetrahydro-1H-benzo[f]indole-3-carboxylic acid ethyl ester (0.1 mg/ml, 7.8% inhibition of relaxation); 2-Amino-1-isopropyl-4,9-dioxo-3a,4,9,9a-tetrahydro-1H-benzo[f]indole-3-carboxylic acid ethyl ester (0.1 mg/ml, 5.9% inhibition of relaxation); 2-amino-3-ethoxycarbonyl-N-(4-fluorophenyl)benz[f]indole-4,9-dione (potent inhibitor); 2-amino-3-ethoxycarbonyl-N-methyl-benz[f]indole-4,9-dione (0.1 mg/ml, 9.8% inhibition of relaxation); 2-Amino-4,9-dioxo-1-p-tolyl-3a,4,9,9a-tetrahydro-1H-benzo[f]indole-3-carboxylic acid ethyl ester (0.1 mg/ml, 41.2% inhibition of relaxation); 2-Amino-4,9-dioxo-1-phenyl-3a,4,9,9a-tetrahydro-1H-benzo[f]indole-3-carboxylic acid ethyl ester (0.1 mg/ml, 21.6% inhibition of relaxation); 2-hydroxy-3-ethoxycarbonyl-N-(3,4-dimethylphenyl)-benz[f]indole-4,9-dione (0.1 mg/ml, 17.0% inhibition of relaxation)

Iida, A.; Kano, M.; Kubota, Y.; Koga, K.; Tomioka, K. Podophyllotoxin aza-analogue, a novel DNA topoisomerase II inhibitor (2000), Chem. Pharm. Bull., 48, 486-489.
Organisms: Homo sapiens
Inhibitors (-): 3-Methoxy-5-(6-oxo-5,8,8a,9-tetrahydro-1,3,7-trioxa-5a-aza-dicyclopenta[b,g]naphthalen-5-yl)-[1,2]benzoquinone (inhibits decatenation, inhibition due to stabilization of the topoisomerase II-DNA covalent binary complex, the nonintercalative specific inhibitor stabilizes the cleavable complex)

Low, R.L.; Orton, S.; Friedman, D.B. A truncated form of DNA topoisomerase IIbeta associates with the mtDNA genome in mammalian mitochondria (2003), Eur. J. Biochem., 270, 4173-4186.
Organisms: Bos taurus
Substrates and products: negatively supercoiled DNA + ATP + H2O -> ? (relaxation); topoligically relaxed plasmid DNA + ATP -> ? (catenation in presence of a DNA crowding agent)
Metals and ions: Mg2+ (maximal activity at 7.5 mM, required for relaxation of supercoiled DNA); NaCl (maximal activity at 0.1 mM)
Inhibitors (-): 4'-(9-acridinylamine)methanesulfon-m-anisidide (0.003 mM, 50% inhibition); Ethidium bromide (0.6 mg/l, 50% inhibition); etoposide (0.07 mM, 50% inhibition); NEM (0.06 mM, 50% inhibition); novobiocin (0.07 mM, 50% inhibition)
Localisation: mitochondrion (the mitochondrial enzyme is a truncated version of DNA topoisomerase IIbeta)
Subunits: monomer (1 * 150000, SDS-PAGE)
Molecular weight: 150000 Da (glycerol gradient centrifugation)
pH optimum: 8-8.5

Mizushina, Y.; Kasai, N.; Sugawara, F.; Iida, A.; Yoshida, H.; Sakaguchi, K. Three-dimensional structural model analysis of the binding site of lithocholic acid, an inhibitor of DNA polymerase beta and DNA topoisomerase II (2001), J. Biochem., 130, 657-664.
Organisms: Homo sapiens
Inhibitors (-): lithocholic acid (IC50: 0.015 mM, the lithocholic interaction interface has a pocket comprised of three amino acids, Lys720, Leu760 and Thr791)
IC50: 0.015 mM for lithocholic acid (IC50: 0.015 mM, the lithocholic interaction interface has a pocket comprised of three amino acids, Lys720, Leu760 and Thr791)

Kwon, Y.; Shin, B.S.; Chung, I.K. The p53 tumor suppressor stimulates the catalytic activity of human topoisomerase IIa by enhancing the rate of ATP hydrolysis (2000), J. Biol. Chem., 275, 18503-18510.
Organisms: Homo sapiens
Protein: topoisomerase IIalpha
Substrates and products: kinetoplast DNA + ATP -> ? (decatenation); negatively supercoiled DNA + ATP + H2O -> ? (relaxation)
Activators (+): p53 tumor suppressor (stimulates the catalytic activity by enhancing the rate of ATP hydrolysis)
Localisation: nucleus

Skouboe, C.; Bjergbaek, L.; Oestergaard, V.H.; Larsen, M.K.; Knudsen, B.R.; Andersen, A.H. A Human topoisomerase IIa heterodimer with only one ATP binding site can go through successive catalytic cycles (2003), J. Biol. Chem., 278, 5768-5774.
Organisms: Homo sapiens
Natural substrates and products: the enzyme is essential for DNA metabolism and chromosome dynamics. It changes the topology of DNA by coupling binding and hydrolysis of two ATP molecules to the transport of one DNA duplex through a temporary break introduced in another
Substrates and products: changes the topology of DNA by coupling binding and hydrolysis of two ATP molecules to the transport of one DNA duplex through a temporary break introduced in another
Localisation: nucleus
Variants: a heterodimer with only one ATP binding site is able to relax supercoiled DNA, although less efficiently than the wild-type enzyme. The heterodimer lacks the normal stimulatory effect of DNA on ATP binding and hydrolysis as well as the stimulatory effect of ATP and DNA cleavage

Bakshi, R.; Galande, S.; Muniyappa, K. Substrate specificity plays an important role in uncoupling the catalytic and scaffolding activities of rat testis DNA topoisomerase IIalpha (2001), J. Biomol. Struct. Dyn., 18, 749-760.
Organisms: Rattus norvegicus
Protein: topoiomerase IIalpha
Natural substrates and products: dual role for the topoisomerase IIalpha in vivo consistent with the notion that its sequestration to the chromatin might play a role in chromosome condensation and decondesation during spermatogenesis
Substrates and products: form I DNA + ATP + H2O -> form IV DNA + ADP + phosphate
Inhibitors (-): poly(dG)
Names used: topo II

West, K.L.; Austin, C.A. Human DNA topoisomerase IIbeta binds and cleaves four-way junction DNA in vitro (1999), Nucleic Acids Res., 27, 984-992.
Organisms: Homo sapiens
Protein: DNA topoisomerase IIbeta
Substrates and products: four-way junction DNA + ATP + H2O -> ? (binds and cleaves four-way junction DNA in vitro, topoisomerase IIbeta has a 4fold higher affinity for the four-way junction than for the linear duplex, the enzyme binds to the centre of the duplex, the four-way junction contains the sequence of a 40 bp linear duplex (containing a single topoisomerase cleavage site) along to adjacent arms, with the cleavage site straddling the point of strand exchange, the remaining two arms are comprised of sequences which do not contain topoisomerase cleavage sites, except that a potential m-AMSA-inducible cleavage site is introduced across the junction of these two arms)
Metals and ions: neither Mg2+ nor ca2+ are required for topoisomerase IIbeta binding to either the 40bp duplex or the four-way junction

Wada, S.I.; Iida, A.; Tanaka, R. Triterpene constituents from the stem bark of Pinus luchuensis and their DNA topoisomerase II inhibitory effect (2001), Planta Med., 67, 659-664.
Organisms: Homo sapiens
Substrates and products: supercoiled plasmid DNA + ATP + H2O -> relaxed DNA + ADP + phosphate
Inhibitors (-): 25,26,27-tris-nor-3beta-methoxylanost-9(11)-en-24-oic acid; 3-oxolanost-9(11)-ene-24S,25-diol (IC50: 0.186 mM); etoposide (IC50: 0.05 mM)
IC50: 0.05 mM for etoposide (IC50: 0.05 mM); 0.186 mM for 3-oxolanost-9(11)-ene-24S,25-diol (IC50: 0.186 mM)

Baird, C.L.; Harkins, T.T.; Morris, S.K.; Lindsley, J.E. Topoisomerase II drives DNA transport by hydrolyzing one ATP (1999), Proc. Natl. Acad. Sci. USA, 96, 13685-13690.
Organisms: Saccharomyces cerevisiae
Substrates and products: DNA + ATP -> ? (decatenation, the enzyme normally catalyzes DNA transport after it hydrolyzes one ATP and before it hydrolyzes the second)

Flamm, R.K.; Vojtko, C.; Chu, D.T.; Li, Q.; Beyer, J.; Hensey, D.; Ramer, N.; Clement, J.J.; Tanaka, S.K. In vitro evaluation of ABT-719, a novel DNA gyrase inhibitor (1995), Antimicrob. Agents Chemother., 39, 964-970.
Organisms: Acinetobacter calcoaceticus, Bacteroides fragilis, Bacteroides thetaiotaomicron, Citrobacter freundii, Citrobacter spp., Clostridioides difficile, Clostridium perfringens, Corynebacterium sp., Enterococcus faecium, Enterococcus sp., Escherichia coli, Haemophilus influenzae, Klebsiella sp., Legionella sp., Listeria monocytogenes, Moraxella catarrhalis, Morganella morganii, Mycobacterium avium, Neisseria gonorrhoeae, Peptostreptococcus sp., Prevotella bivia, Proteus mirabilis, Providencia rettgeri, Providencia stuartii, Salmonella sp., Serratia marcescens, Shigella sp., Streptococcus agalactiae, Streptococcus pyogenes, Streptococcus viridans, Pseudomonas aeruginosa, Pseudomonas aeruginosa AC1679-1682, Staphylococcus aureus, Staphylococcus aureus CiproS, Staphylococcus epidermidis, Streptococcus pneumoniae
Protein: strains AC1679-1682 [Pseudomonas aeruginosa, Pseudomonas aeruginosa AC1679-1682]; strains CiproS and CiproR, and a methicillin-resistant strain [Staphylococcus aureus, Staphylococcus aureus CiproS]; wild-type and a methicillin-resistant strain [Staphylococcus epidermidis]; wild-type strain and strain Pen I/R [Streptococcus pneumoniae]
Inhibitors (-): ABT-719 (i.e. A-86719.1 or 8-(3-(S)-aminopyrrolidin-1-yl)-1-cyclopropyl-7-fluoro-9-methyl-4H-4-oxo-quinolizine-3-carboxylic acid hydrochloride monohydrate, in vitro evaluation, 2-pyrisone derivative, MIC90 is 0.00003 mg/ml) [Acinetobacter calcoaceticus, Citrobacter spp., Klebsiella sp., Listeria monocytogenes, Morganella morganii, Proteus mirabilis, Providencia rettgeri, Providencia stuartii, Streptococcus pyogenes, Streptococcus viridans]; ABT-719 (i.e. A-86719.1 or 8-(3-(S)-aminopyrrolidin-1-yl)-1-cyclopropyl-7-fluoro-9-methyl-4H-4-oxo-quinolizine-3-carboxylic acid hydrochloride monohydrate, in vitro evaluation, 2-pyrisone derivative, MIC90 is 0.00025 mg/ml) [Bacteroides fragilis, Bacteroides thetaiotaomicron, Clostridium perfringens, Enterococcus sp., Legionella sp., Peptostreptococcus sp., Prevotella bivia]; ABT-719 (i.e. A-86719.1 or 8-(3-(S)-aminopyrrolidin-1-yl)-1-cyclopropyl-7-fluoro-9-methyl-4H-4-oxo-quinolizine-3-carboxylic acid hydrochloride monohydrate, in vitro evaluation, 2-pyrisone derivative, MIC90 is 0.00006 mg/ml) [Citrobacter freundii, Serratia marcescens, Streptococcus agalactiae]; ABT-719 (i.e. A-86719.1 or 8-(3-(S)-aminopyrrolidin-1-yl)-1-cyclopropyl-7-fluoro-9-methyl-4H-4-oxo-quinolizine-3-carboxylic acid hydrochloride monohydrate, in vitro evaluation, 2-pyrisone derivative, MIC90 is 0.00012 mg/ml) [Clostridioides difficile, Corynebacterium sp., Enterococcus faecium, Pseudomonas aeruginosa]; ABT-719 (i.e. A-86719.1 or 8-(3-(S)-aminopyrrolidin-1-yl)-1-cyclopropyl-7-fluoro-9-methyl-4H-4-oxo-quinolizine-3-carboxylic acid hydrochloride monohydrate, in vitro evaluation, 2-pyrisone derivative, MIC90 is 0.000008 mg/ml) [Escherichia coli]; ABT-719 (i.e. A-86719.1 or 8-(3-(S)-aminopyrrolidin-1-yl)-1-cyclopropyl-7-fluoro-9-methyl-4H-4-oxo-quinolizine-3-carboxylic acid hydrochloride monohydrate, in vitro evaluation, 2-pyrisone derivative, MIC90 is 0.000003 mg/ml) [Haemophilus influenzae]; ABT-719 (i.e. A-86719.1 or 8-(3-(S)-aminopyrrolidin-1-yl)-1-cyclopropyl-7-fluoro-9-methyl-4H-4-oxo-quinolizine-3-carboxylic acid hydrochloride monohydrate, in vitro evaluation, 2-pyrisone derivative, MIC90 is 0.000015 mg/ml) [Moraxella catarrhalis, Neisseria gonorrhoeae, Salmonella sp.]; ABT-719 (i.e. A-86719.1 or 8-(3-(S)-aminopyrrolidin-1-yl)-1-cyclopropyl-7-fluoro-9-methyl-4H-4-oxo-quinolizine-3-carboxylic acid hydrochloride monohydrate, in vitro evaluation, 2-pyrisone derivative, MIC90 is 0.016 mg/ml) [Mycobacterium avium]; ABT-719 (i.e. A-86719.1 or 8-(3-(S)-aminopyrrolidin-1-yl)-1-cyclopropyl-7-fluoro-9-methyl-4H-4-oxo-quinolizine-3-carboxylic acid hydrochloride monohydrate, in vitro evaluation, 2-pyrisone derivative) [Shigella sp.]; ABT-719 (i.e. A-86719.1 or 8-(3-(S)-aminopyrrolidin-1-yl)-1-cyclopropyl-7-fluoro-9-methyl-4H-4-oxo-quinolizine-3-carboxylic acid hydrochloride monohydrate, in vitro evaluation, 2-pyrisone derivative, MIC90 is 0.000015 mg/ml for strain CiproS, 0.00025 mg/ml for strain CiproR, and 0.001 mg/ml for the methicillin-resistant strain) [Staphylococcus aureus]; ABT-719 (i.e. A-86719.1 or 8-(3-(S)-aminopyrrolidin-1-yl)-1-cyclopropyl-7-fluoro-9-methyl-4H-4-oxo-quinolizine-3-carboxylic acid hydrochloride monohydrate, in vitro evaluation, 2-pyrisone derivative, MIC90 is 0.00003 mg/ml for the wild-type and 0.00025 mg/ml for the methicillin-resistant strain) [Staphylococcus epidermidis]; ABT-719 (i.e. A-86719.1 or 8-(3-(S)-aminopyrrolidin-1-yl)-1-cyclopropyl-7-fluoro-9-methyl-4H-4-oxo-quinolizine-3-carboxylic acid hydrochloride monohydrate, in vitro evaluation, 2-pyrisone derivative, MIC90 is 0.00003 mg/ml for the wild-type strain and for the strain Pen I/R) [Streptococcus pneumoniae]; Ciprofloxacin (MIC90 is 0.0005 mg/ml) [Acinetobacter calcoaceticus, Clostridium perfringens, Pseudomonas aeruginosa]; Ciprofloxacin (MIC90 is 0.016 mg/ml) [Bacteroides fragilis, Clostridioides difficile, Mycobacterium avium, Prevotella bivia]; Ciprofloxacin (MIC90 is 0.032 mg/ml) [Bacteroides thetaiotaomicron]; Ciprofloxacin (MIC90 is 0.00012 mg/ml) [Citrobacter freundii, Providencia stuartii]
Inhibitors (-): Ciprofloxacin (MIC90 is 0.00003 mg/ml) [Citrobacter spp., Haemophilus influenzae, Moraxella catarrhalis, Morganella morganii]; Ciprofloxacin (MIC90 is 0.002 mg/ml) [Corynebacterium sp., Enterococcus faecium, Listeria monocytogenes, Streptococcus agalactiae, Streptococcus pyogenes, Streptococcus viridans]; Ciprofloxacin (MIC90 is 0.064 mg/ml) [Enterococcus sp.]; Ciprofloxacin (MIC90 is 0.000015 mg/ml) [Escherichia coli]; Ciprofloxacin (MIC90 is 0.00006 mg/ml) [Klebsiella sp., Neisseria gonorrhoeae, Proteus mirabilis, Providencia rettgeri, Salmonella sp.]; Ciprofloxacin (MIC90 is 0.00025 mg/ml) [Legionella sp., Serratia marcescens]; Ciprofloxacin (MIC90 is 0.004 mg/ml) [Peptostreptococcus sp.]; Ciprofloxacin [Shigella sp.]; Ciprofloxacin (MIC90 is 0.0005 mg/ml for strain CiproS, 0.064 mg/ml for strain CiproR, and 0.128 mg/ml for the methicillin-resistant strain) [Staphylococcus aureus]; Ciprofloxacin (MIC90 is 0.00025 mg/ml for the wild-type and 0.032 mg/ml for the methicillin-resistant strain) [Staphylococcus epidermidis]; Ciprofloxacin (MIC90 is 0.002 mg/ml for the wild-type strain and for the strain Pen I/R) [Streptococcus pneumoniae]; clinafloxacin (MIC90 is 0.00006 mg/ml) [Acinetobacter calcoaceticus, Serratia marcescens, Streptococcus pyogenes, Streptococcus viridans]; clinafloxacin (MIC90 is 0.00025 mg/ml) [Bacteroides fragilis, Clostridioides difficile, Clostridium perfringens, Enterococcus faecium, Peptostreptococcus sp., Prevotella bivia, Pseudomonas aeruginosa, Streptococcus agalactiae]; clinafloxacin (MIC90 is 0.0005 mg/ml) [Bacteroides thetaiotaomicron]; clinafloxacin (MIC90 is 0.00012 mg/ml) [Citrobacter freundii, Corynebacterium sp., Legionella sp., Listeria monocytogenes]; clinafloxacin (MIC90 is 0.00003 mg/ml) [Citrobacter spp., Klebsiella sp., Morganella morganii, Proteus mirabilis, Providencia rettgeri, Providencia stuartii, Salmonella sp.]; clinafloxacin (MIC90 is 0.002 mg/ml) [Enterococcus sp.]; clinafloxacin (MIC90 is 0.000015 mg/ml) [Escherichia coli, Moraxella catarrhalis, Neisseria gonorrhoeae]; clinafloxacin (MIC90 is 0.000003 mg/ml) [Haemophilus influenzae]; clinafloxacin (MIC90 is 0.064 mg/ml) [Mycobacterium avium]; clinafloxacin [Shigella sp.]; clinafloxacin (MIC90 is 0.00003 mg/ml for strain CiproS, 0.001 mg/ml for strain CiproR, and 0.001 mg/ml for the methicillin-resistant strain) [Staphylococcus aureus]; clinafloxacin (MIC90 is 0.00003 mg/ml for the wild-type and 0.001 mg/ml for the methicillin-resistant strain) [Staphylococcus epidermidis]; clinafloxacin (MIC90 is 0.00012 mg/ml for the wild-type strain and 0.00025 mg/ml for the strain Pen I/R) [Streptococcus pneumoniae]; ciprofloxacin-resistant strain shows increased MIC90 values for the inhibitors compared to the wild-type strains [Pseudomonas aeruginosa]; sparfloxacin (MIC90 is 0.00006 mg/ml) [Acinetobacter calcoaceticus, Salmonella sp.]; sparfloxacin (MIC90 is 0.002 mg/ml) [Bacteroides fragilis, Mycobacterium avium]; sparfloxacin (MIC90 is 0.004 mg/ml) [Bacteroides thetaiotaomicron, Clostridioides difficile, Prevotella bivia]; sparfloxacin (MIC90 is 0.00025 mg/ml) [Citrobacter freundii, Corynebacterium sp., Legionella sp., Listeria monocytogenes, Morganella morganii, Proteus mirabilis, Streptococcus viridans]; sparfloxacin (MIC90 is 0.00003 mg/ml) [Citrobacter spp., Escherichia coli, Haemophilus influenzae]; sparfloxacin (MIC90 is 0.0005 mg/ml) [Clostridium perfringens, Enterococcus faecium, Peptostreptococcus sp., Providencia stuartii, Streptococcus pyogenes]; sparfloxacin (MIC90 is 0.001 mg/ml) [Enterococcus sp., Providencia rettgeri, Pseudomonas aeruginosa, Serratia marcescens, Streptococcus agalactiae]; sparfloxacin (MIC90 is 0.00012 mg/ml) [Klebsiella sp.]; sparfloxacin (MIC90 is 0.000015 mg/ml) [Moraxella catarrhalis, Neisseria gonorrhoeae]; sparfloxacin [Shigella sp.]; sparfloxacin (MIC90 is 0.00006 mg/ml for strain CiproS, 0.016 mg/ml for strain CiproR, and 0.008 mg/ml for the methicillin-resistant strain) [Staphylococcus aureus]
Inhibitors (-): sparfloxacin (MIC90 is 0.00012 mg/ml for the wild-type and 0.008 mg/ml for the methicillin-resistant strain) [Staphylococcus epidermidis]; sparfloxacin (MIC90 is 0.0005 mg/ml for the wild-type strain and 0.00025 mg/ml for the strain Pen I/R) [Streptococcus pneumoniae]
pH optimum: 6-8 (assay at) [Staphylococcus aureus, Haemophilus influenzae, Escherichia coli, Acinetobacter calcoaceticus, Serratia marcescens, Corynebacterium sp., Neisseria gonorrhoeae, Mycobacterium avium, Streptococcus pneumoniae, Proteus mirabilis, Streptococcus pyogenes, Enterococcus faecium, Bacteroides fragilis, Moraxella catarrhalis, Staphylococcus epidermidis, Citrobacter freundii, Clostridium perfringens, Morganella morganii, Streptococcus agalactiae, Klebsiella sp., Salmonella sp., Clostridioides difficile, Providencia rettgeri, Bacteroides thetaiotaomicron, Providencia stuartii, Listeria monocytogenes, Shigella sp., Enterococcus sp., Streptococcus viridans, Citrobacter spp., Legionella sp., Prevotella bivia, Peptostreptococcus sp.]; 6-8 (assay at, dependent on strain) [Pseudomonas aeruginosa]
Temperature optimum: 37 °C (assay at) [Staphylococcus aureus, Haemophilus influenzae, Escherichia coli, Pseudomonas aeruginosa, Acinetobacter calcoaceticus, Serratia marcescens, Corynebacterium sp., Neisseria gonorrhoeae, Mycobacterium avium, Streptococcus pneumoniae, Proteus mirabilis, Streptococcus pyogenes, Enterococcus faecium, Bacteroides fragilis, Moraxella catarrhalis, Staphylococcus epidermidis, Citrobacter freundii, Clostridium perfringens, Morganella morganii, Streptococcus agalactiae, Klebsiella sp., Salmonella sp., Clostridioides difficile, Providencia rettgeri, Bacteroides thetaiotaomicron, Providencia stuartii, Listeria monocytogenes, Shigella sp., Enterococcus sp., Streptococcus viridans, Citrobacter spp., Legionella sp., Prevotella bivia, Peptostreptococcus sp.]
Names used: DNA gyrase [Staphylococcus aureus, Haemophilus influenzae, Escherichia coli, Pseudomonas aeruginosa, Acinetobacter calcoaceticus, Serratia marcescens, Corynebacterium sp., Neisseria gonorrhoeae, Mycobacterium avium, Streptococcus pneumoniae, Proteus mirabilis, Streptococcus pyogenes, Enterococcus faecium, Bacteroides fragilis, Moraxella catarrhalis, Staphylococcus epidermidis, Citrobacter freundii, Clostridium perfringens, Morganella morganii, Streptococcus agalactiae, Klebsiella sp., Salmonella sp., Clostridioides difficile, Providencia rettgeri, Bacteroides thetaiotaomicron, Providencia stuartii, Listeria monocytogenes, Shigella sp., Enterococcus sp., Streptococcus viridans, Citrobacter spp., Legionella sp., Prevotella bivia, Peptostreptococcus sp.]

Gruger, T.; Nitiss, J.L.; Maxwell, A.; Zechiedrich, E.L.; Heisig, P.; Seeber, S.; Pommier, Y.; Strumberg, D. A mutation in Escherichia coli DNA gyrase conferring quinolone resistance results in sensitivity to drugs targeting eukaryotic topoisomerase II (2004), Antimicrob. Agents Chemother., 48, 4495-4504.
Organisms: Escherichia coli K-12, Escherichia coli K-12 RFM443
Protein: gene gyrA encoding the A subunit [Escherichia coli K-12, Escherichia coli K-12 RFM443]
Inhibitors (-): 11beta-(2''-N,N-dimethylaminoethyl)-amino-azatoxin (belongs to the epipodophyllotoxins, inhibitors of eukaryotic enzymes, inhibits the S83W mutant enzyme, but not the wild-type bacterial enzyme) [Escherichia coli K-12]; Ciprofloxacin (inhibits wild-type enzyme completely at 0.01 mM, 50% inhibition of the mutant S83W at about 0.065 mM) [Escherichia coli K-12]; etoposide (belongs to the epipodophyllotoxins, inhibitors of eukaryotic enzymes, inhibits the S83W mutant enzyme, but not the wild-type bacterial enzyme) [Escherichia coli K-12]; fluoroquinolones (broad-spectrum antimicrobial agents, Ser83 is responsible for sensitivity, mutation S83W and S83L lead to resistance against the agents) [Escherichia coli K-12]; Teniposide (belongs to the epipodophyllotoxins, inhibitors of eukaryotic enzymes, inhibits the S83W mutant enzyme, but not the wild-type bacterial enzyme) [Escherichia coli K-12]
Variants: S83L (site-directed mutagenesis, A subunit residue, the mutation leads to enzyme resistance against fluoroquinolones, but increased sensitivity to epipodophyllotoxins and amino-azatoxin in vivo in strain RFM443-242) [Escherichia coli K-12]; S83W (site-directed mutagenesis, A subunit residue, the mutation leads to enzyme resistance against fluoroquinolones, but increased sensitivity to epipodophyllotoxins and amino-azatoxin in vivo in strain RFM443-242) [Escherichia coli K-12]
Cloning: DNA sequence determination, mapping and analysis of drug-induced DNA cleavage, expression of wild-type and mutant enzymes in strain JM109 [Escherichia coli K-12]
Names used: DNA gyrase [Escherichia coli K-12]; GyrA [Escherichia coli K-12]; type II topoisomerase [Escherichia coli K-12]

Yonezawa, Y.; Tsuzuki, T.; Eitsuka, T.; Miyazawa, T.; Hada, T.; Uryu, K.; Murakami-Nakai, C.; Ikawa, H.; Kuriyama, I.; Takemura, M.; Oshige, M.; Yoshida, H.; Sakaguchi, K.; Mizushina, Y. Inhibitory effect of conjugated eicosapentaenoic acid on human DNA topoisomerases I and II (2005), Arch. Biochem. Biophys., 435, 197-206.
Organisms: Homo sapiens
Substrates and products: kinetoplast DNA + ATP + H2O -> ? (decatenation of kinetoplast DNA); supercoiled pBR322 DNA -> ? (cleavage of supercoiled pBR322 DNA)
Cofactors: ATP
Metals and ions: KCl; Mg2+
Inhibitors (-): (4Z,7Z,10Z,13Z,16Z,19Z)-henicosa-4,7,10,13,16,19-hexaenoic acid (IC50 is 0.05 mM for inhibition of decatenation of kinetoplast DNA); (5Z,8Z,11Z,14Z)-icosa-5,8,11,14-tetraenoic acid (irreversible inhibition, IC50 is 0.01 mM for inhibition of decatenation of kinetoplast DNA, effects on thermal transition of dsDNA, overview); conjugated docosahexanoic acid (IC50 is 0.01 mM for inhibition of decatenation of kinetoplast DNA); conjugated eicosapentaenoic acid (irreversible inhibition, IC50 is 0.0025 mM for inhibition of decatenation of kinetoplast DNA, effects on thermal transition of dsDNA, overview)
IC50: 0.0025 mM for conjugated eicosapentaenoic acid (irreversible inhibition, IC50 is 0.0025 mM for inhibition of decatenation of kinetoplast DNA, effects on thermal transition of dsDNA, overview); 0.01 mM for conjugated docosahexanoic acid (IC50 is 0.01 mM for inhibition of decatenation of kinetoplast DNA); 0.01 mM for (5Z,8Z,11Z,14Z)-icosa-5,8,11,14-tetraenoic acid (irreversible inhibition, IC50 is 0.01 mM for inhibition of decatenation of kinetoplast DNA, effects on thermal transition of dsDNA, overview); 0.05 mM for (4Z,7Z,10Z,13Z,16Z,19Z)-henicosa-4,7,10,13,16,19-hexaenoic acid (IC50 is 0.05 mM for inhibition of decatenation of kinetoplast DNA)
pH optimum: 8 (assay at)
Temperature optimum: 37 °C (assay at)
Names used: DNA topoisomerases II

Sai Krishna, A.D.; Panda, G.; Kondapi, A.K. Mechanism of action of ferrocene derivatives on the catalytic activity of topoisomerase IIalpha and beta - distinct mode of action of two derivatives (2005), Arch. Biochem. Biophys., 438, 206-216.
Organisms: Rattus norvegicus
Substrates and products: enzyme shows ATPase activity; pBR322 DNA + ATP + H2O -> ? (cleavage of pBR322 DNA); supercoiled pRYG DNA + ATP + H2O -> ? (relaxation of supercoiled pRYG DNA)
Cofactors: ATP (required for DNA relaxation and ATPase activities)
Metals and ions: KCl; Mg2+; NaCl (required for DNA cleavage)
Inhibitors (-): azalactone ferrocene (specific inhibition of DNA passage and ATPase activities of isozyme IIbeta with IC50 of 0.1 mM, inhibition mechanism via complex formation, overview); inhibitory potency of diverse ferrocene derivatives, overview; thiomorpholide amido methyl ferrocene (specific inhibition of DNA passage and ATPase activities of isozyme IIbeta with IC50 of 0.05 mM, inhibition mechanism via complex formation, overview)
IC50: 0.05 mM for thiomorpholide amido methyl ferrocene (specific inhibition of DNA passage and ATPase activities of isozyme IIbeta with IC50 of 0.05 mM, inhibition mechanism via complex formation, overview); 0.1 mM for azalactone ferrocene (specific inhibition of DNA passage and ATPase activities of isozyme IIbeta with IC50 of 0.1 mM, inhibition mechanism via complex formation, overview)
Source tissue: brain; cerebellum
pH optimum: 7.5 (ATPase assay at); 7.9 (DNA cleavage assay at); 8 (DNA relaxation assay at)
Temperature optimum: 37 °C (assay at)
Purification: isozymes IIalpha and IIbeta from cerebellum by 2 steps of ion exchange chromatography, and immunoaffinity chromatography
Names used: topoisomerase IIalpha; topoisomerase IIbeta

Miller, R.V.; Scurlock, T.R. DNA gyrase (Topoisomerase II) from Pseudomonas aeruginosa (1983), Biochem. Biophys. Res. Commun., 110, 694-700.
Organisms: Pseudomonas aeruginosa, Pseudomonas aeruginosa PAO
Inhibitors (-): Nalidixic acid (the Pseudomonas aeruginosa enzyme shows less sensitivity than the enzyme from Escherichia coli) [Pseudomonas aeruginosa]; novobiocin [Pseudomonas aeruginosa]
Purification: from strain PAO [Pseudomonas aeruginosa]
Names used: DNA gyrase [Pseudomonas aeruginosa]; Topoisomerase II [Pseudomonas aeruginosa]

Sorensen, T.K.; Grauslund, M.; Jensen, P.B.; Sehested, M.; Jensen, L.H. Separation of bisdioxopiperazine- and vanadate resistance in topoisomerase II (2005), Biochem. Biophys. Res. Commun., 334, 853-860.
Organisms: Homo sapiens
Protein: isozyme alpha
Substrates and products: dsDNA + ATP + H2O -> ? (passage of dsDNA); the enzyme has intrinsic ATPase activity
Cofactors: ATP
Metals and ions: KCl (required for DNA passage activity); Mg2+ (required for ATPase and DNA passage activities); NaCl (required for DNA passage activity)
Activators (+): vanadate (slight activation of mutant L169F)
Inhibitors (-): bisdioxopiperazine (inhibition of wild-type enzyme and mutant R162K, inhibition mechanism); vanadate (inhibition of wild-type enzyme, no inhibition of mutant R162K, R162Q and Y165S, inhibition mechanism)
KM: 0.21 mM for DNA (pH 7.7, 37°C, DNA passage, mutant R162Q); 0.3 mM for DNA (pH 7.7, 37°C, DNA passage, mutant Y165S); 0.39 mM for DNA (pH 7.7, 37°C, DNA passage, wild-type enzyme); 0.55 mM for DNA (pH 7.7, 37°C, DNA passage, mutant L169I); 0.61 mM for DNA (pH 7.7, 37°C, DNA passage, mutant R162K); 0.94 mM for DNA (pH 7.7, 37°C, DNA passage, mutant L169F)
kcat: 0.6 s-1 for DNA (pH 7.7, 37°C, DNA passage, mutant Y165S); 1.24 s-1 for DNA (pH 7.7, 37°C, DNA passage, mutant R162Q); 1.65 s-1 for DNA (pH 7.7, 37°C, DNA passage, mutant L169F); 1.8 s-1 for DNA (pH 7.7, 37°C, DNA passage, mutant R162K); 3.33 s-1 for DNA (pH 7.7, 37°C, DNA passage, mutant L169I); 3.38 s-1 for DNA (pH 7.7, 37°C, DNA passage, wild-type enzyme)
Specific activity: DNA hyperstimulation rates and ATPase activities of wild-type and mutant enzymes, overview
Variants: L169F (site-directed mutagenesis, the mutant enzyme is highly resistant to vanadate, the mutant shows reduced DNA passage activity compared to the wild-type enzyme); L169I (site-directed mutagenesis, the mutant shows unaltered DNA passage activity and slightly reduced DNA hyperstimulation compared to the wild-type enzyme); R162K (site-directed mutagenesis, the mutant enzyme is highly resistant to vanadate, but shows only slightly reduced sensitivity to bisdioxopiperazine compared to wild-type enzyme, reduced DNA hyperstimulation and DNA passage activity compared to the wild-type enzyme compared to the wild-type enzyme); R162Q (site-directed mutagenesis, the mutant enzyme is highly resistant to vanadate, the mutant shows no DNA hyperstimulation, nearly no ATPase activity, and reduced DNA passage activity and DNA hyperstimulation compared to the wild-type enzyme); Y165S (site-directed mutagenesis, the mutant enzyme is highly resistant to vanadate, the mutant shows no DNA hyperstimulation, nearly no ATPase activity, and highly reduced DNA passage activity and DNA hyperstimulation compared to the wild-type enzyme)
pH optimum: 7.5 (ATPase assay at); 7.7 (DNA passage assay at)
Temperature optimum: 37 °C (assay at)
Cloning: overexpression of wild-type and mutant enzymes in Saccharomyces cerevisiae strain JelDELTATop1
Names used: Topoisomerase II; topoisomerase IIalpha